Curated chemical-gene interactions, Comparative Toxicogenomics Database
Organism: Cricetulus griseus

The compound affects the localization of protein:
- PSEN1 (PMID 18359496)

Compound: sulindac sulfide (MeSH C025462)
